Compound: 17-Allylestra-1,3,5(10)-triene-3,17beta-diol
KEGG compound C14892

[Properties]
  Formula: C21H28O2
  Exact mass: 312.2089
  Mol weight: 312.4458

[Cross-references]
  PubChem: 17395890
  ChEBI: 79419
  NIKKAJI: J697.396E
